multiple organisms: enzymatic reactions outside pathways, no EC number (part 3 of 5)

Source: MetaCyc

Reactions (part 3 of 5):
- 2,6-dichlorohydroquinone + H2O <=> 2-chlorobenzene-1,4,6-triol + chloride (DICHCYCLO-RXN)
   enzyme: 2,6-dichloro-hydroquinone chlorohydrolase, gene not recorded; activated by Fe2+
- a 71,71-dihydroxybacteriochlorophyllide c => a bacteriochlorophyllide e + H2O (RXN-17455)
   enzyme: Bacteriochlorophyllide c C-7(1)-hydroxylase [Chlorobaculum limnaeum], encoded by bciD (BIU88_11010)
- H+ [out] + Pb2+ => H+ + Pb2+ [out] (RXN1G01-61)
   enzyme: Pb2+ export, gene not recorded (protein cobalt-zinc-cadmium resistance protein + cobalt-zinc-cadmium resistance protein + cation efflux system protein)
- 4-hydroxybutanoyl-CoA => vinylacetyl-CoA + H2O (RXN-20447)
   enzyme: 4-hydroxybutyryl-CoA dehydratase/vinylacetyl-CoA-Delta-isomerase [Clostridium aminobutyricum], encoded by abfD (P55792)
   enzyme: enzyme [Metallosphaera sedula], encoded by hbd (A4YGC7)
   enzyme: enzyme [Nitrosopumilus maritimus], encoded by Nmar_0207 (A9A1Y2)
- ditrans,octacis-undecaprenyldiphospho-N-acetyl-(N-acetyl-β-D-glucosaminyl)muramoyl-L-alanyl-γ-D-glutamyl-L-lysyl-D-alanyl-D-alanine + ATP => ditrans,octacis-undecaprenyldiphospho-N-acetyl-(N-acetyl-β-D-glucosaminyl)muramoyl-L-alanyl-γ-O-phospho-D-glutamyl-L-lysyl-D-alanyl-D-alanine + ADP (RXN-11339)
   enzyme: enzyme [Staphylococcus aureus], encoded by gatD (Q2FX00), murT (Q2FWZ9)
- an aromatic compound <=> an aromatic compound [out] (RXN0-7206)
   enzyme: transport of an aromatic carboxylate [Escherichia coli], encoded by ompF (b0929), ompC (b2215), phoE (b0241)
- oleate + ethanol + H+ => ethyl oleate + H2O (RXN-13423)
   enzyme: oleate ethyl ester synthase [Homo sapiens], encoded by CES1 (P23141); located in extracellular space, endoplasmic reticulum
- a [protein]-N6-acetyl-L-lysine + NAD+ => a [protein]-N6-[1,1-(5-adenosylyl-α-D-ribose-1,2-di-O-yl)ethyl]-L-lysine + nicotinamide (RXN-19919)
   enzyme: NAD-dependent protein deacylase [Escherichia coli], encoded by cobB (b1120); located in cytosol
- a [DNA ligase]-N6-(5'-adenylyl)-L-lysine + a 5'-phospho-[DNA] + 2 H+ => an adenosine-5'-diphospho-5'-[DNA] + a [DNA ligase]-L-lysine (RXN-17918)
   enzyme: enzyme [Methanothermobacter thermautotrophicus], encoded by MthRnl (O27289)
   enzyme: DNA ligase [Escherichia coli], encoded by ligA (b2411); located in cytosol
   enzyme: DNA ligase B [Escherichia coli], encoded by ligB (b3647); located in cytosol
- cob(II)yrinate c-monoamide + L-glutamine + ATP + H2O => cob(II)yrinate a,c-diamide + L-glutamate + ADP + phosphate + H+ (RXN-14257)
   enzyme: Cobyrinate a,c-diamide synthase [Salmonella enterica], encoded by cbiA (STM2035)
- stearate + hydrogen peroxide + H+ => 1-heptadecene + CO2 + 2 H2O (RXN-13244)
   enzyme: stearate decarboxylase [Jeotgalicoccus sp. ATCC 8456], encoded by oleT (E9NSU2)
- gibberellin A37 (closed lactone form) + oxygen + a reduced unknown electron carrier => gibberellin A38 + H2O + an oxidized unknown electron carrier (RXN-14332)
   enzyme: GA37 C13-oxidase [Triticum aestivum], encoded by GA3ox2-1 (Q3I411)
- obtusifoliol + oxygen + a reduced [NADPH-hemoprotein reductase] => 30-hydroxyobtusifoliol + H2O + an oxidized [NADPH-hemoprotein reductase] (RXN-19831)
   enzyme: obtusifoliol 14α-demethylase, gene not recorded (protein sterol C-14 demethylase)
   enzyme: obtusifoliol 14α-demethylase [Solanum lycopersicum], encoded by CYP51 (K4AT09)
   enzyme: enzyme [Nicotiana benthamiana], encoded by CYP51
- dCTP + H2O => dCDP + phosphate + H+ (RXN-14216)
   enzyme: Putative 8-oxo-dGTP diphosphatase YtkD [Bacillus subtilis], encoded by ytkD (BSU30630)
- melibionate + H2O => α-D-galactopyranose + D-gluconate (RXN-17754)
   enzyme: α-galactosidase [Escherichia coli], encoded by melA (b4119); located in cytosol
- kanamycin A + (O-carbamoyl)adenylate <=> 6''-O-carbamoylkanamycin A + AMP + H+ (RXN-13167)
   enzyme: kanamycin A 6''-carbamoyltransferase [Streptoalloteichus tenebrarius], encoded by tobZ (Q70IY1)
- hydroxydeoxyflexixanthin + oxygen + a reduced unknown electron carrier => dihydroxydeoxyflexixanthin + H2O + an oxidized unknown electron carrier (RXN-19181)
   enzyme: enzyme [Algoriphagus sp. KK10202C], encoded by crtW (Q15I90)
- (S)-ureidoglycine + a 2-oxo carboxylate <=> N-carbamoyl-2-oxoglycine + an L-amino acid (RXN-12221)
   enzyme: ureidoglycine aminotransferase [Klebsiella pneumoniae], encoded by hpxJ (A6T9C2); cofactors: pyridoxal 5'-phosphate
- a 5'-NAD-capped-[RNA] + H2O => a 5'-phospho-adenosine-[RNA] + β-nicotinamide D-ribonucleotide + 2 H+ (RXN0-7346)
   enzyme: RNA decapping hydrolase [Escherichia coli], encoded by nudC (b3996); cofactors: Zn2+; located in cytosol
- lanosterol + a reduced [NADPH-hemoprotein reductase] + oxygen => 30-hydroxylanosterol + an oxidized [NADPH-hemoprotein reductase] + H2O (EC 1.14.13.70; RXN66-303)
   enzyme: lanosterol 14-hydroxylase [Saccharomyces cerevisiae], encoded by ERG11 (YHR007C); located in plasma membrane (sensu Fungi)
   enzyme: lanosterol 14-hydroxylase [Homo sapiens], encoded by CYP51A1 (Q16850); located in endoplasmic reticulum
- 4,4-dimethyl-5α-cholesta-8-en-3β-ol + oxygen + 2 ferrocytochrome b5 + 2 H+ => 4α-hydroxymethyl-4β-methyl-5α-cholesta-8-en-3β-ol + H2O + 2 ferricytochrome b5 (EC 1.14.13.72; RXN66-15)
   enzyme: 4,4-dimethyl-5α-cholesta-8-en-3-β-ol 4-hydroxylase [Homo sapiens], encoded by MSMO1 (Q15800); located in endoplasmic reticulum membrane, plasma membrane (sensu Animalia)
- an organic hydroperoxide + a [1-Cys-peroxiredoxin]-L-cysteine => a [1-Cys-peroxiredoxin]-S-hydroxy-L-cysteine + an alcohol (RXN-20694)
   enzyme: Peroxiredoxin-6 [Homo sapiens], encoded by PRDX6 (P30041); located in cytoplasm, cytosol, lysosome, nucleus
- an L-1-phosphatidylethanolamine + glycerol => an L-1-phosphatidyl-sn-glycerol + ethanolamine (RXN0-7272)
   enzyme: phosphatidylglycerol synthase [Escherichia coli], encoded by clsB (b0789); located in cytosol, inner membrane (sensu Gram-negative Bacteria)
- 4β-formyl-4α-methyl-5α-cholesta-8-en-3β-ol + NADH + oxygen => 4β-carboxy-4α-methyl-5α-cholesta-8-en-3β-ol + NAD+ + H2O (RXN-20122)
   enzyme: 4beta-methylsterol monooxygenase [Methylococcus capsulatus], encoded by sdmA (MCA1016)
- a 2-[(ω-methylsulfanyl)alkyl]maleate + H2O <=> a 3-[(ω-methylsulfanyl)alkyl]malate (RXN-18195)
   enzyme: 3-isopropylmalate dehydratase small subunit 2 [Arabidopsis thaliana], encoded by IPMI2 (At2g43100)
   enzyme: 3-isopropylmalate dehydratase large subunit, chloroplastic [Arabidopsis thaliana], encoded by IPMI1 (At4g13430)
- uracil + FMN-N5-peroxide => (Z)-3-ureidoacrylate + FMN-N5-oxide (RXN-20707)
   enzyme: Pyrimidine monooxygenase RutA [Escherichia coli], encoded by rutA (b1012)
- 3β-hydroxy-4α-methyl-5α-cholest-7-ene-4β-carbaldehyde + NADH + oxygen => 3β-hydroxy-4α-methyl-5α-cholest-7-ene-4β-carboxylate + NAD+ + H2O (RXN-20098)
   enzyme: 4beta-methylsterol monooxygenase [Methylococcus capsulatus], encoded by sdmA (MCA1016)
- iron(III)-enterobactin complex + H2O => iron(III)-[N-(2,3-dihydroxybenzoyl)-L-serine trimer] complex + H+ (EC 3.1.1; RXN0-6938)
   enzyme: ferric enterobactin esterase [Escherichia coli], encoded by fes (b0585); located in cytosol
   enzyme: ferric-enterobactin complex esterase [Escherichia coli CFT073], encoded by iroD (c1252)
- N,N-dihydroxypentahomomethionine + H+ <=> (E)-8-(methylsulfanyl)octanal oxime + CO2 + H2O (RXN-13005)
   enzyme: Dihomomethionine N-hydroxylase [Arabidopsis thaliana], encoded by CYP79F1 (At1g16410)
   enzyme: Hexahomomethionine N-hydroxylase [Arabidopsis thaliana], encoded by CYP79F2 (At1g16400)
- S-adenosyl-L-methionine + 31-O-desmethylFK-506 => H+ + FK-506 + S-adenosyl-L-homocysteine (RXN-9383)
   enzyme: 31-O-demethyl-FK506 methyltransferase [Streptomyces tacrolimicus], encoded by fkbM (P74838); cofactors: Mg2+; inhibited by EDTA, sinefungin; located in cytosol
- S-ethyl-L-cysteine => 2-aminoprop-2-enoate + ethanethiol (RXN-19561)
   enzyme: Putative cystathionine beta-lyase [Saccharomyces cerevisiae], encoded by IRC7 (YFR055W); located in cytoplasm
- a flavanone + oxygen + a reduced [NADPH-hemoprotein reductase] => a 3'-hydroxy flavanone + an oxidized [NADPH-hemoprotein reductase] + H2O (EC 1.14.13.88; RXN-7783)
   enzyme: flavanone,NADPH:oxygen oxidoreductase [Petunia x hybrida], encoded by CYP75A3 (P48419), CYP75A1 (P48418)
   enzyme: flavonoid 3'-hydroxylase, gene not recorded
- colibactin + 2 H2O => colibactin with hydrolized cyclopropane groups (RXN-21171)
   enzyme: enzyme [Escherichia coli IHE3034], encoded by clbS (Q0P7K8)
- [protein]-Nω,N'ω-dimethyl-L-arginine + oxygen + 2-oxoglutarate => [protein]-Nω-methyl-L-arginine + succinate + CO2 + formaldehyde (RXN-20591)
   enzyme: Lysine-specific demethylase 3A [Homo sapiens], encoded by KDM3A (Q9Y4C1); located in cytoplasm, nuclear lumen, nucleus
   enzyme: Lysine-specific demethylase 4A [Homo sapiens], encoded by KDM4A (O75164); located in cytosol, cytoplasm, nucleus, nucleolus
   enzyme: Lysine-specific demethylase 5C [Homo sapiens], encoded by KDM5C (P41229); located in cytosol, nuclear lumen, nucleus
- N-[2-chloro-6-(4-chloro-1H-pyrrol-3-yl)phenyl]hydroxylamine + NAD(P)+ <=> 3-chloro-4-(3-chloro-2-nitrosophenyl)-1H-pyrrole + NAD(P)H + H+ (RXN-15033)
   enzyme: enzyme [Pseudomonas protegens], encoded by prnD (Q4KAM4)
- (2E,6E)-farnesyl diphosphate + H2O => (-)-α-bisabolol + diphosphate (RXN-12516)
   enzyme: α-bisabolol synthase [Vitis vinifera], encoded by VvPNbCur (E5GAG1)
- N, N-dihydroxy-tetrahomomethionine + H+ <=> (E)-7-(methyltsulfanyl)heptanal oxime + H2O + CO2 (RXN-13025)
   enzyme: Dihomomethionine N-hydroxylase [Arabidopsis thaliana], encoded by CYP79F1 (At1g16410)
- geranylgeranyl bacteriopheophytin + NADPH + H+ => dihydrogeranylgeranyl bacteriopheophytin + NADP+ (RXN-8794)
   enzyme: geranylgeranyl-bacteriopheophytin reductase [Rhodospirillum rubrum], encoded by bchP (Rru_A0629)
   enzyme: geranylgeranyl-bacteriopheophytin reductase [Rhodobacter capsulatus], encoded by bchP (RCAP_rcc00673)
- L-tryptophan + ATP + H+ => (L-tryptophanyl)adenylate + diphosphate (RXN-19475)
   enzyme: enzyme [Streptomyces lasaliensis], encoded by ecm13 (Q0X0B2)
   enzyme: enzyme [Streptomyces sp. SNA15896], encoded by swb11 (D2KTY0)
- 3β-hydroxy-4β-methyl-5α-cholest-7-ene-4α-carboxylate + NAD(P)+ => 4β-methyl-5α-cholest-7-en-3-one + CO2 + NAD(P)H (RXN-20095)
   enzyme: Sterol-4-alpha-carboxylate 3-dehydrogenase, decarboxylating [Homo sapiens], encoded by NSDHL (Q15738)
- a [histone H3] N6,N6-dimethyl-L-lysine-27 + 2-oxoglutarate + oxygen => a [histone H3] N6-methyl-L-lysine-27 + formaldehyde + succinate + CO2 (RXN-20630)
   enzyme: Lysine-specific demethylase 6B [Homo sapiens], encoded by KDM6B (O15054); located in nucleus
   enzyme: Lysine-specific demethylase 6A [Homo sapiens], encoded by KDM6A (O15550); located in nuclear lumen, nucleus
   enzyme: Histone demethylase UTY [Homo sapiens], encoded by KDM6C (O14607)
- 4-hydroxyzeaxanthin + oxygen + a reduced unknown electron carrier => 4,4-dihydroxyzeaxanthin + H2O + an oxidized unknown electron carrier (RXN-18962)
   enzyme: enzyme [Nostoc punctiforme], encoded by crtW148 (B2IZ40)
   enzyme: Zeaxanthin 4-ketolase [Chlamydomonas reinhardtii], encoded by BKT (CHLREDRAFT_185186)
- S-adenosyl-L-methionine + a [histone H3] N6-methyl-L-lysine-79 => S-adenosyl-L-homocysteine + a [histone H3] N6,N6-dimethyl-L-lysine-79 + H+ (RXN-20608)
   enzyme: Histone-lysine N-methyltransferase, H3 lysine-79 specific [Homo sapiens], encoded by KMT4 (Q8TEK3); located in nuclear lumen, nucleus
- 4α,14α-dimethyl-cholesta-8-enol + oxygen + a reduced [NADPH-hemoprotein reductase] => 4α-hydroxymethyl-14α-methyl-cholesta-8-enol + H2O + an oxidized [NADPH-hemoprotein reductase] (RXN-21168)
   enzyme: enzyme [Nicotiana benthamiana], encoded by CYP51
   enzyme: enzyme [Solanum lycopersicum], encoded by CYP51 (K4AT09)
- (Z)-2-methylureidoacrylate + H2O => (Z)-2-methylaminoacrylate + carbamate + H+ (RXN-12896)
   enzyme: (Z)-2-methylureidoacrylate peracid amidohydrolase [Escherichia coli], encoded by rutB (b1011); located in cytosol
- 4,4'-diapolycopen-4,4'-dial + H2O + an oxidized unknown electron carrier => 4,4'-diapolycopen-4-al-4'-oate + a reduced unknown electron carrier + H+ (RXN-18994)
   enzyme: 4,4'-diapolycopene aldehyde oxidase [Methylomonas sp. 16a], encoded by ald (Q4VKV0)
- D-cysteine => hydrogen sulfide + 2-aminoprop-2-enoate (RXN-19381)
   enzyme: D-cysteine desulfhydrase [Escherichia coli], encoded by dcyD (b1919); located in cytosol
- 4α-hydroxymethyl-ergosta-7,24(24^1)-dien-3β-ol + oxygen + 2 ferrocytochrome b5 + 2 H+ => 4α-formyl-ergosta-7,24(24^1)-dien-3β-ol + 2 ferricytochrome b5 + 2 H2O (EC 1.14.13; RXN-11931)
   enzyme: Methylsterol monooxygenase 2-1 [Arabidopsis thaliana], encoded by SMO2-1 (At2g29390)
   enzyme: Methylsterol monooxygenase 2-2 [Arabidopsis thaliana], encoded by SMO2-2 (At1g07420)
- NADP+ + H+ + 2 E- [out] => NADPH (RXN-924)
   enzyme: photosystem I [Chlamydomonas reinhardtii], encoded by PsaO (A8JCL6) + PsaL (A8IL32) + PsaK (P14225) + psaJ (P59777) + PsaI (A8IFG7) + PsaH (P13352) + PsaG (P14224) + PsaF (P12356) + PsaE (P12352) + PsaD (Q39615) + psaC (Q00914) + psaB (P09144) + psaA (P12154); located in chloroplast
- 4,4-dihydroxy-β,β-carotene => echinenone + H2O (RXN-18958)
   enzyme: enzyme [Nostoc punctiforme], encoded by crtW38, crtW148 (B2IZ40)
   enzyme: Zeaxanthin 4-ketolase [Chlamydomonas reinhardtii], encoded by BKT (CHLREDRAFT_185186)
   enzyme: enzyme [Xanthophyllomyces dendrorhous], encoded by crtS (Q3HR17)
   enzyme: Beta-carotene ketolase [Haematococcus pluvialis], encoded by bkt2 (Q39982)
   enzyme: enzyme [Haematococcus pluvialis], encoded by bkt1 (O23973)
- pyrethrin I + H2O => (S)-pyrethrolone + (R,R)-chrysanthemate + H+ (RXN-13467)
   enzyme: pyrethrin I hydrolase, gene not recorded (protein pyrethrin I synthase)
   enzyme: enzyme [Tanacetum cinerariifolium], encoded by GLIP; located in extracellular space
- 2 sulfate + 11 H+ + 8 E- [out] <=> thiosulfate + 5 H2O (SOXA-FDENIT-RXN)
   enzyme: Sox enzyme system [Paracoccus pantotrophus], encoded by soxA (O33434) + soxX (Q9LCV0) + soxB (P72177); located in periplasm (sensu Gram-negative Bacteria)
- S-adenosyl-L-methionine + an N-terminal-(A/S)PK-[protein] => S-adenosyl-L-homocysteine + an N terminal N-methyl-(A/S)PK-[protein] + H+ (RXN-12889)
   enzyme: protein N-terminal methyltransferase [Homo sapiens], encoded by NTMT1 (AD-003)
- maltose => maltose [out] (RXN-14351)
   enzyme: β-maltose transporter [Arabidopsis thaliana], encoded by MEX1 (At5g17520)
   enzyme: β-maltose transporter, gene not recorded
   enzyme: maltose transporter, gene not recorded
   enzyme: maltose transporter [Arabidopsis thaliana], encoded by MEX1 (At5g17520)
- ammonium [out] => ammonium (RXN-9615)
   enzyme: ammonium transporter [Oryza sativa], encoded by AMT2-1 (Os05g0468700), AMT3-1 (Os01g0870300)
   enzyme: ammonium transporter [Arabidopsis thaliana], encoded by AMT1-1 (At4g13510), AMT1-3 (At3g24300)
- tirandamycin E + an oxidized unknown electron carrier <=> tirandamycin A + a reduced unknown electron carrier (RXN-16894)
   enzyme: tirandamycin E 10-dehydrogenase, gene not recorded (protein tirandamycin 10-dehydrogenase); cofactors: FAD
   enzyme: enzyme [Streptomyces sp. SCSIO 1666], encoded by trdL
- ADP + H2O <=> H+ + AMP + phosphate (EC 3.6.1.5; RXN-10862)
   enzyme: ADP phosphohydrolase [Homo sapiens], encoded by ENTPD1 (P49961); cofactors: Ca2+; located in plasma membrane (sensu Animalia)
   enzyme: ADP phosphatase [Saccharomyces cerevisiae], encoded by YND1 (YER005W); cofactors: Mn2+; located in Golgi membrane
   enzyme: ecto apyrase, gene not recorded
   enzyme: apyrase [Mimosa pudica], encoded by MP67.2
- an E. coli osmoregulated periplasmic glucan (OPG) + an L-1-phosphatidylethanolamine => an E. coli osmoregulated periplasmic glucan with phosphotidylethanolamine substituent + a 1,2-diacyl-sn-glycerol (RXN-15210)
   enzyme: phosphoethanolamine transferase [Escherichia coli], encoded by opgE (b0815); located in inner membrane (sensu Gram-negative Bacteria)
- an [L-cysteine desulfurase]-S-sulfanyl-L-cysteine + a [TusA]-L-cysteine => an [L-cysteine desulfurase]-L-cysteine + a [TusA sulfur-carrier protein]-S-sulfanyl-L-cysteine (EC 2.8.1; RXN-18707)
   enzyme: IscS:TusA sulfurtransferase [Escherichia coli], encoded by tusA (b3470); located in cytosol
- 4α-hydroxymethyl-5α-cholesta-8,24-dien-3β-ol + 2 ferrocytochrome b5 + oxygen + 2 H+ => 4α-formyl-5α-cholesta-8,24-dien-3β-ol + 2 ferricytochrome b5 + 2 H2O (EC 1.14.13.72; RXN66-316)
   enzyme: 4α-hydroxymethyl-5α-cholesta-8,24-dien-3β-ol dehydrogenase [Homo sapiens], encoded by MSMO1 (Q15800); located in endoplasmic reticulum membrane, plasma membrane (sensu Animalia)
   enzyme: 4α-hydroxymethyl-5α-cholesta-8,24-dien-3β-ol dehydrogenase [Saccharomyces cerevisiae], encoded by ERG25 (YGR060W)
- coproporphyrinogen III + 3 hydrogen peroxide => coproporphyrin III + 6 H2O (RXN0-7325)
   enzyme: porphyrinogen peroxidase [Escherichia coli], encoded by yfeX (b2431); cofactors: a heme; located in cytosol
- 3-ethylmalate + NAD+ <=> 3-ethyl-2-oxosuccinate + NADH + H+ (RXN-18210)
   enzyme: 3-isopropylmalate dehydrogenase [Saccharomyces cerevisiae], encoded by LEU2 (YCL018W)
- 4,4'-diaponeurosporen-1-ol + oxygen + a reduced unknown electron carrier => 4,4'-diaponeurosporen-1,1-diol + H2O + an oxidized unknown electron carrier (RXN-19153)
   enzyme: 4,4'-diaponeurosporene oxygenase [Staphylococcus aureus], encoded by crtP (NWMN_2464)
- an apo-[FeFe] hydrogenase subunit => an active [FeFe] hydrogenase subunit (RXN-13833)
   enzyme: Fe hydrogenase assembly, gene not recorded (protein Fe-hydrogenase assembly protein)
   enzyme: iron hydrogenase assembly, gene not recorded (protein Fe-hydrogenase assembly protein)
- an [L-cysteine desulfurase]-S-sulfanyl-L-cysteine + an unsulfurated [sulfur carrier] <=> an [L-cysteine desulfurase]-L-cysteine + a sulfurated [sulfur carrier] (EC 2.8.1.7; RXN-12587)
   enzyme: S-sulfanyl-[cysteine desulfurase]:[acceptor protein cysteine] sulfurtransferase [Escherichia coli], encoded by iscS (b2530); located in cytosol
   enzyme: [cysteine desulfurase]-S-sulfanylcysteine:[acceptor protein]-cysteine sulfurtransferase [Saccharomyces cerevisiae], encoded by NFS1 (YCL017C); cofactors: pyridoxal 5'-phosphate; located in mitochondrion
- an N6-L-threonylcarbamoyladenine37 in tRNA + ATP => a cyclic N6-L-threonylcarbamoyladenosine 37 in tRNA + ADP + phosphate (RXN0-7115)
   enzyme: tRNA threonylcarbamoyladenosine dehydratase [Escherichia coli], encoded by tcdA (b2812); located in membrane
- tetracenomycin A2 epoxyquinone + H2O => 4-dehydro-tetracenomycin C (RXN-18106)
   enzyme: Tetracenomycin A2 monooxygenase-dioxygenase [Streptomyces glaucescens], encoded by tcmG (P39888)
- ditrans,octacis-undecaprenyldiphospho-N-acetyl-(N-acetyl-β-D-glucosaminyl)muramoyl-L-alanyl-γ-O-phospho-D-glutamyl-L-lysyl-D-alanyl-D-alanine + ammonia => ditrans,octacis-undecaprenyldiphospho-N-acetyl-(N-acetylglucosaminyl)muramoyl-L-alanyl-γ-D-isoglutaminyl-L-lysyl-D-alanyl-D-alanine + phosphate (RXN-20091)
   enzyme: enzyme [Staphylococcus aureus], encoded by gatD (Q2FX00), murT (Q2FWZ9)
- S-(1-hydroxyhexan-3-yl)-L-cysteine => 2-aminoprop-2-enoate + 3-sulfanylhexan-1-ol (RXN-19548)
   enzyme: Putative cystathionine beta-lyase [Saccharomyces cerevisiae], encoded by IRC7 (YFR055W); located in cytoplasm
   enzyme: Cystathionine beta-lyase [Saccharomyces cerevisiae], encoded by STR3 (YGL184C); located in peroxisomal membrane
- FADH2 + an electron-transfer quinone => FAD + an electron-transfer quinol + H+ (RXN-20072)
   enzyme: FADH2:quinone oxidoreductase [Salmonella enterica], encoded by tcuB (STM0690); cofactors: a [4Fe-4S] iron-sulfur cluster, heme b; located in membrane
- S-adenosyl-L-methionine + a [histone H3] N6-methyl-L-lysine-9 => S-adenosyl-L-homocysteine + a [histone H3] N6,N6-dimethyl-L-lysine-9 + H+ (RXN-20605)
   enzyme: Histone-lysine N-methyltransferase SUV39H2 [Homo sapiens], encoded by KMT1B (Q9H5I1); located in nucleus
   enzyme: Histone-lysine N-methyltransferase EHMT2 [Homo sapiens], encoded by KMT1C (Q96KQ7); located in nuclear lumen, nucleus
   enzyme: Histone-lysine N-methyltransferase EHMT1 [Homo sapiens], encoded by KMT1D (Q9H9B1); located in nuclear lumen, nucleus
   enzyme: Histone-lysine N-methyltransferase SETDB1 [Homo sapiens], encoded by KMT1E (Q15047); located in plasma membrane (sensu Animalia), cytosol, nuclear lumen, nucleus, cytoskeleton
   enzyme: Histone-lysine N-methyltransferase SETDB2 [Homo sapiens], encoded by KMT1F (Q96T68); located in cytosol, nuclear lumen, nucleus
   enzyme: PR domain zinc finger protein 2 [Homo sapiens], encoded by KMT8 (Q13029); located in Golgi apparatus, nucleus
   enzyme: Histone-lysine N-methyltransferase SUV39H1 [Homo sapiens], encoded by KMT1A (O43463); located in nuclear lumen, nucleus
- gentisyl alcohol + oxygen => phyllostine + H2O (RXN-15481)
   enzyme: gentisyl alcohol epoxidase, gene not recorded; inhibited by EDTA, o-phenanthroline, p-chloromercuriphenylsulfonate
- 2-(phosphonoylmethyl)malate <=> 2-(phosphinatomethylidene)butanedioate + H2O (RXN-17527)
   enzyme: enzyme [Kitasatospora phosalacinea], encoded by pmi (A0A0M3N196)
   enzyme: Phosphinomethylmalate isomerase [Streptomyces viridochromogenes], encoded by pmi (SSQG_01043)
- 3,4',4'-trihydroxyechinenone => adonirubin + H2O (RXN-18972)
   enzyme: enzyme [Xanthophyllomyces dendrorhous], encoded by crtS (Q3HR17)
- D-myo-inositol (1,3,4,6)-tetrakisphosphate <=> D-myo-inositol (1,3,4,5)-tetrakisphosphate (RXN-10956)
   enzyme: inositol tetraphosphate phosphomutase [Homo sapiens], encoded by ITPK1 (Q13572)
- O-acetyl-L-serine + acetyl-CoA => N,O-bisacetyl-L-serine + coenzyme A + H+ (RXN1R65-39)
   enzyme: O-acetyl-serine N-acetyltransferase [Salmonella enterica], encoded by oatA (STM4473)
- S-adenosyl-L-methionine + a bacteriochlorophyllide d + H2O => a 71-hydroxybacteriochlorophyllide d + 5'-deoxyadenosine + L-methionine + H+ (RXN-18423)
   enzyme: Bacteriochlorophyllide c C-7(1)-hydroxylase [Chlorobaculum limnaeum], encoded by bciD (BIU88_11010)
- S-adenosyl-L-methionine + a guanine10 in tRNA => an N2-methylguanine10 in tRNA + S-adenosyl-L-homocysteine + H+ (RXN-12369)
   enzyme: tRNA (guanine10-N2)-methyltransferase [Pyrococcus abyssi], encoded by PAB1283 (PYRAB16240)
- a 5-hydroxyuridine34 in tRNA + S-adenosyl-L-methionine => a 5-methoxyuridine34 in tRNA + S-adenosyl-L-homocysteine + H+ (RXN8J2-148)
   enzyme: tRNA ho5U34 methyltransferase [Bacillus subtilis], encoded by trmR (BSU27360); cofactors: Mg2+
- 4-aminobenzoate + oxygen + a reduced unknown electron carrier => 4-hydroxylaminobenzoate + H2O + an oxidized unknown electron carrier (RXN-12210)
   enzyme: 4-aminobenzoate N-oxygenase [Streptomyces thioluteus], encoded by aurF (Q70KH9)
   enzyme: enzyme [Streptomyces orinoci], encoded by norF (B4ER90)
- L-homocysteine => hydrogen sulfide + (2Z)-2-aminobut-2-enoate (RXN-15148)
   enzyme: Cystathionine gamma-lyase [Homo sapiens], encoded by CTH (P32929)
- 3-mercaptopyruvate + a [3-mercaptopyruvate sulfurtransferase]-L-cysteine => a [3-mercaptopyruvate sulfurtransferase]-S-sulfanyl-L-cysteine + pyruvate (RXN-18702)
   enzyme: 3-mercaptopyruvate sulfurtransferase [Escherichia coli], encoded by sseA (b2521); located in cytosol
   enzyme: 3-mercaptopyruvate sulfurtransferase [Homo sapiens], encoded by MPST (P25325); located in mitochondrial lumen
   enzyme: 3-mercaptopyruvate sulfurtransferase [Rattus norvegicus], encoded by Mpst (P97532)
- carbamate + H2O + H+ <=> ammonium + hydrogencarbonate (RXN-19659)
   enzyme: enzyme [Mycoplasma pneumoniae], encoded by arcC
   enzyme: Carbamate kinase [Giardia intestinalis], encoded by CBK (O97438)
- ginsenoside C-Mx1 + H2O => ginsenoside Mx + D-glucopyranose (RXN-14614)
   enzyme: ginsenoside C-Mx1 3-O-glucosidase [Terrabacter ginsenosidimutans], encoded by bgpA (D2KAT1); inhibited by Hg2+
- H+ + pyruvate + thiamine diphosphate => 2-(α-hydroxyethyl)thiamine diphosphate + CO2 (RXN-12583)
   enzyme: pyruvate:thiamin diphosphate acetaldehydetransferase (decarboxylating) [Escherichia coli], encoded by aceE (b0114); located in cytosol
   enzyme: pyruvate:thiamin diphosphate acetaldehydetransferase (decarboxylating) [Synechococcus elongatus], encoded by pdhA (Q31LU5), pdhB (Q31RZ4)
   enzyme: pyruvate:thiamin diphosphate acetaldehydetransferase (decarboxylating) [Ascaris suum], encoded by PDHB (P26269), PDHA1 (P26267)
   enzyme: pyruvate:thiamin diphosphate acetaldehydetransferase (decarboxylating) [Homo sapiens], encoded by PDHB (P11177), PDHA1 (P08559); located in mitochondrion
   enzyme: pyruvate:thiamin diphosphate acetaldehydetransferase (decarboxylating) [Mycoplasma pneumoniae], encoded by pdhA (MPN_393), pdhB (MPN_392)
- 4,4-dimethyl-14α-hydroxymethyl-5α-cholesta-8-en-3β-ol + oxygen + a reduced [NADPH-hemoprotein reductase] => 4,4-dimethyl-14α-formyl-5α-cholesta-8-en-3β-ol + 2 H2O + an oxidized [NADPH-hemoprotein reductase] (EC 1.14.13.70; RXN66-12)
   enzyme: 4,4-dimethyl-14α-hydroxymethyl-5α-cholesta-8-en-3β-ol 14-dehydrogenase [Homo sapiens], encoded by CYP51A1 (Q16850); located in endoplasmic reticulum
- ginsenoside Rf + H2O <=> ginsenoside Rh1 + D-glucopyranose (RXN-14584)
   enzyme: ginsenoside Rf 6-O-glucosidase, gene not recorded (protein ginsenosidase type IV); activated by Mg2+; inhibited by Fe2+, Cu2+
- 2-amino-2-deoxy-D-gluconate <=> (2Z,4S,5R)-2-amino-4,5,6-trihydroxyhex-2-enoate + H2O + H+ (RXN-15571)
   enzyme: enzyme [Pseudomonas simiae], encoded by PS417_12125 (A0A1N7U313)
- 14-demethyllanosterol + oxygen + NADH + H+ => 4β-hydroxymethyl-4α-methyl-5α-cholesta-8,24-dien-3β-ol + H2O + NAD+ (RXN-20112)
   enzyme: 4beta-methylsterol monooxygenase [Methylococcus capsulatus], encoded by sdmA (MCA1016)
- a [histone H3] N6,N6,N6-trimethyl-L-lysine-27 + 2-oxoglutarate + oxygen => a [histone H3] N6,N6-dimethyl-L-lysine-27 + formaldehyde + succinate + CO2 (RXN-20624)
   enzyme: Lysine-specific demethylase 6B [Homo sapiens], encoded by KDM6B (O15054); located in nucleus
   enzyme: Lysine-specific demethylase 6A [Homo sapiens], encoded by KDM6A (O15550); located in nuclear lumen, nucleus
   enzyme: Histone demethylase UTY [Homo sapiens], encoded by KDM6C (O14607)
- S-adenosyl-L-methionine + a [histone H3]-L-lysine-79 => S-adenosyl-L-homocysteine + a [histone H3] N6-methyl-L-lysine-79 + H+ (RXN-20602)
   enzyme: Histone-lysine N-methyltransferase, H3 lysine-79 specific [Homo sapiens], encoded by KMT4 (Q8TEK3); located in nuclear lumen, nucleus
- 4α-methyl-5α-cholest-7-en-3β-ol + 2 ferrocytochrome b5 + oxygen + 2 H+ => 4α-methylhydroxy-5α-cholest-7-en-3β-ol + 2 ferricytochrome b5 + H2O (RXN-21162)
   enzyme: enzyme [Solanum lycopersicum], encoded by SMO4 (K4C357); located in endoplasmic reticulum membrane
   enzyme: enzyme [Nicotiana benthamiana], encoded by SMO4 (Q5J954)
